Organism: Homo sapiens
Source: DIANA-TarBase

Experimentally supported targets (9):
- ABCC9 (ATP binding cassette subfamily C member 9)
- AUH (AU RNA binding methylglutaconyl-CoA hydratase)
- CANX (calnexin)
- CHD8 (chromodomain helicase DNA binding protein 8)
- DDX3X (DEAD-box helicase 3 X-linked)
- PRDM2 (PR/SET domain 2)
- TATDN2 (TatD DNase domain containing 2)
- ZBTB34 (zinc finger and BTB domain containing 34)
- ZFHX3 (zinc finger homeobox 3)

microRNA: hsa-miR-3138
